ATR is required to maintain G2/M checkpoint integrity and prevent apoptosis induced by proliferation-associated DNA damage
ATR maintains chromosomal integrity during postnatal cerebellar neurogenesis and is required for medulloblastoma formation. Patrick Y. Lang, et al. Development. 2016 Nov 1;143(21):4038-4052. PMC5117143, F7

ATR is required to maintain G2/M checkpoint integrity and prevent apoptosis induced by proliferation-associated DNA damage. (A) CGNPs proliferate in the postnatal cerebellum, generating DNA damage (lightning bolt) from endogenous processes, which stalls replication forks. ATR is recruited by replication protein A (RPA), which binds single-stranded DNA at stalled replication forks. Activated ATR initiates checkpoint arrest, promoting DNA repair with minimal engagement of the p53 pathway. (B) ATR loss prolongs replication fork stalling across the CGNP genome, which degenerates into widespread DSBs that are sensed by ATM. Resultant p53 activation triggers apoptosis through BAX/BAK and caspase 3 (C-3) due to overwhelming DNA damage, with some concurrent activation of p21 and cell cycle arrest. G2/M checkpoint failure from ATR absence allows CGNPs with DNA damage to enter mitosis, incurring chromosomal abnormalities; however, apoptosis removes cells with aberrant chromosomes. (C) Co-deletion of Bax and Bak in ATR-deficient CGNPs prevents apoptosis. Instead, cells with DNA damage and p53 activation are driven to p21-mediated cell cycle exit, attenuating CGNP proliferation over time. However, cells that escape arrest then inappropriately enter mitosis and experience chromosome damage, which accumulates due to apoptotic failure. (D) In Atr;p53M-cre CGNPs, DSBs from collapsed replication forks accumulate and propagate due to the inability to undergo both ATR-mediated G2/M arrest and p53-mediated apoptosis and cell cycle arrest. Excessive DNA damage triggers an as yet unidentified form of non-apoptotic cell death.

Candidate Homo sapiens genes, from OCR of the figure and alias matching: BAX, C3, ATR, ATM
